Lipid IV(A) biosynthesis in Nitrosomonas eutropha (strain DSM 101675 / C91 / Nm57)

Class: Glycolipid biosynthesis

Sub-pathway: lipid IV(A) from (3R)-3-hydroxytetradecanoyl-[acyl-carrier-protein] and UDP-N-acetyl-alpha-D-glucosamine
Step 6 of 6: Tetraacyldisaccharide 4'-kinase, gene lpxK (Neut_2110), UniProt Q0AEA0, EC 2.7.1.130
  a lipid A disaccharide + ATP = a lipid IVA + ADP + H(+) [RHEA:67840]
  Function: Transfers the gamma-phosphate of ATP to the 4'-position of a tetraacyldisaccharide 1-phosphate intermediate (termed DS-1-P) to form tetraacyldisaccharide 1,4'-bis-phosphate (lipid IVA).
